# SLC5A8
Organism: Homo sapiens
Identifier: Q8N695
Protein name: Sodium-coupled monocarboxylate transporter 1

Regulation collected from pathway and interaction resources:
1. CDX1 (Homeobox protein CDX-1) induces transcription of SLC5A8 [ExTRI, GEREDB, NTNU.Curated; PMID 19900445]
2. CDX2 (Homeobox protein CDX-2) induces transcription of SLC5A8 [ExTRI, GEREDB, NTNU.Curated; PMID 19900445]
3. CEBPB (CCAAT/enhancer-binding protein beta) induces transcription of SLC5A8 [ExTRI, GEREDB, SIGNOR, TRRUST, DoRothEA confidence D; PMID 20082847]
4. SMAD3 (SMAD family member 3) induces transcription of SLC5A8 [ExTRI, GEREDB, NTNU.Curated; PMID 20732443]
5. SP1 (Transcription factor Sp1) induces transcription of SLC5A8 [ExTRI, GEREDB, SIGNOR, TRRUST, DoRothEA confidence D; PMID 20082847]

Intercellular roles and location: cell surface, intracellular, plasma membrane, receptor, transmembrane, transporter